Transport systems of one family in the Transporter Classification Database (Putative transport proteins).

Putative outer membrane porin, OmpC of 85 aas.
  Example: OmpC of Propionibacterium acnes [Actinobacteria]
  Substrates: molecule
  Protein: F1U6D1 - Outer membrane porin, OmpC family - Propionibacterium acnes HL103PA1

The entry described above is The Putative Propionibacterium Outer Membrane Porin C (PP-OmpC) Family (TC 9.B.162).